Type: natural product, approved drug

Targets:
- CFTR [CFTR] (activator, potentiation, non-selective; human)
- Kv1.1 [Kcna1] (channel blocker; pIC50 4.5; mouse; PMID 7517498)
- Kv1.2 [Kcna2] (channel blocker, pore blocker; pKd 4.4; rat; PMID 7517498)
- Kv1.7 [Kcna7] (channel blocker; pIC50 4.6; mouse; PMID 9488722)
- Kv3.1 [Kcnc1] (channel blocker; pIC50 3.8; mouse; PMID 7517498)
- TRPV1 [TRPV1] (activator, agonist, non-selective; pEC50 7.5; human; PMID 15306801)
- TRPV1 [Trpv1] (activator, agonist; pEC50 8.0; mouse; PMID 15489017)
- TRPV1 [Trpv1] (activator, agonist; pEC50 6.1; rat; PMID 9349813)

Ligand: capsaicin